Cellular responses to mechanical stimuli

Organism: Homo sapiens
Source: Reactome R-HSA-9855142; GO: cellular response to mechanical stimulus (GO:0071260)

Part of: Cellular responses to stimuli
Contains the pathways:
- Response of endothelial cells to shear stress
- Mechanical load activates signaling by PIEZO1 and integrins in osteocytes

Molecular mechanosensors are biomolecules that convert a physical force into an intracellular chemical signal (reviewed in Martino et al. 2018, Li et al. 2022). One of the most common types of mechanosensor is the mechanically gated ion channel such as PIEZO1 (reviewed in Fang et al. 2021). Other mechanosensors include integrins (reviewed in Hirata et al. 2015) and receptors such as AGTR1 and GPR68 (reviewed in Xiao et al. 2023). After activation by force, mechanosensors then activate mechanotransducers such as kinases and channels to amplify and transfer the signal to chemical processes that produce downstream effects such as changes in gene expression, cell growth, and behavior (reviewed in Martino et al. 2018).
Mechanosensors and mechanotransducers enable endothelial cells to respond to laminar and turbulent blood flow (reviewed in Davis et al. 2023, Rahaman et al. 2023, Lim and Harraz 2024), osteocytes to respond to mechanical load and fluid flow (reviewed in Qin et al. 2021, Moharrer and Boerckel 2022, Wang et al. 2023), and specialized cellular structures such as Merkel cells and Pacinian corpuscles to respond to touch (reviewed in Handler and Ginty 2021, Logan et al. 2024).
PMID: 24965068, 37595342, 32550039, 36368521, 34245936, 33422128, 35300215, 37615786, 30026699, 36603156, 38433863, 37863105, 34312536

Members (sub-pathways included) (102): ABL1, ADCY1, ADCY2, ADCY3, ADCY4, ADCY5, ADCY6, ADCY7, ADCY8, ADCY9, ADM, AKT1, ANXA2, CACNA1H, CACNA2D1, CACNB1, CACNB2, CACNB3, CACNG7, CALCRL, CALM1, CAPN2, CAPNS1, CAPNS2, CDH5, CHUK, CTNNB1, FLT4, FYN, GJA1, GNA11, GNAQ, GNAS, GNB1, GNB2, GNB3, GNB4, GNB5, GNG10, GNG11, GNG12, GNG13, GNG2, GNG3, GNG4, GNG5, GNG7, GNG8, GNGT1, GNGT2, HSPG2, IKBKB, IKBKE, IKBKG, ITGA5, ITGAV, ITGB1, ITGB3, KDR, MAPKAP1, MLST8, MMP14, MTOR, NFKB1, NFKBIA, NLRP3, NOS3, P2RX7, P2RY2, PANX1, PDE4D, PDPK1, PECAM1, PIEZO1, PIK3CA, PIK3CB, PIK3CD, PIK3R2, PKN2, PPP2CA, PPP2R1A, PPP2R1B, PPP2R2A, PRKACA, PRKACB, PRKACG, PRKAR1A, PRKAR1B, PRKAR2A, PRKAR2B, PRR5, PTK2, PTPN1, RAMP2, RELA, RICTOR, SPP1, STAT1, TLN1, TRPV4, VCL, YAP1